COL5A3 (Homo sapiens): relations recorded in Comparative Toxicogenomics Database
This database curates links between chemicals and genes. Its gene-to-gene pairs are inferred by rule, often only because both genes are linked to the same chemical, so the cited papers may not show a direct effect.

COL5A3 has its expression controlled by NOG [PMID 27188386].
COL5A3 has its state changed by CXCL8 [PMID 25435355, 28238931]; HSPA1A [PMID 25435355, 31730894].
COL5A3 is affected by 2,3,7,8-tetrachlorodibenzodioxine [PMID 21570461, 28922406, 36370075]; 4,4'-sulfonyldiphenol [PMID 30616060]; 4-\{[(5,5,8,8-tetramethyl-5,6,7,8-tetrahydronaphthalen-2-yl)carbonyl]amino\}benzoic acid [PMID 16982809]; Aflatoxin B2 alpha [PMID 30157460]; BKM120 [PMID 36139627]; Bisphenol B [PMID 34186270]; Delta(9)-tetrahydrocannabinol [PMID 29691375]; N(alpha)-methyl-L-tryptophan [PMID 31054353]; Resveratrol [PMID 23557933]; Rosiglitazone [PMID 16982809]; S-(1,2-dichlorovinyl)-L-cysteine [PMID 35811015]; benzo[a]pyrene [PMID 25435355, 30157460, 32234424]; bisphenol A [PMID 34186270]; cisplatin [PMID 27392435]; diallyl trisulfide [PMID 34995734]; dorsomorphin [PMID 27188386]; doxorubicin [PMID 29803840]; entinostat [PMID 26272509, 27188386]; lipopolysaccharide [PMID 35811015]; methyl methanesulfonate [PMID 23649840]; panobinostat [PMID 26272509, 27188386]; sodium arsenite [PMID 34032870]; sotorasib [PMID 36139627]; trametinib [PMID 36139627]; trichostatin A [PMID 24935251, 26272509, 26705709, 27188386].
COL5A3 is affected by triclosan [PMID 30510588]; valproic acid [PMID 21427059, 23179753, 24383497, 25979313, 26272509, 27188386 and 1 more].